DNAJC5: pathway-derived functional interactions
Reactome functional interaction network. Organism: Homo sapiens.

- DNAJC5 acts on [catalysis, same complex, shared input] CPLX1, RIMS1, SNAP25, STX1A, STXBP1.
- DNAJC5 is functionally linked, without direction, to [same complex] BSN, CTBP2, GAD1, GAD2, HSPA8, OTOF, PCLO, RAB3A, SLC17A8, SLC32A1, SYN1, SYP, SYT1, VAMP2.